Lipa mouse PMID:30639734
Organism: Mus musculus
Type: Gene Ontology causal activity model

Activities:
1. activity of Lipa [mutant phenotype: PMID 30639734]
   occurs in: hepatocyte [PMID 30639734]
   is causally upstream of or within triglyceride metabolic process [mutant phenotype: PMID 30639734]
2. activity of Lipa [mutant phenotype: PMID 30639734]
   occurs in: hepatocyte [PMID 30639734]
   is causally upstream of or within cholesterol metabolic process [mutant phenotype: PMID 30639734]
3. activity of Lipa [mutant phenotype: PMID 30639734]
   occurs in: liver [PMID 30639734]
   is causally upstream of or within inflammatory response [mutant phenotype: PMID 30639734]
4. activity of Lipa [mutant phenotype: PMID 30639734]
   is causally upstream of or within response to dietary excess [mutant phenotype: PMID 30639734]
5. activity of Lipa [mutant phenotype: PMID 30639734]
   is causally upstream of or within glucose metabolic process [mutant phenotype: PMID 30639734]
6. activity of Lipa [mutant phenotype: PMID 30639734]
   is causally upstream of or within inflammatory response [mutant phenotype: PMID 30639734]
7. activity of Lipa [mutant phenotype: PMID 30639734]
   is causally upstream of or within energy homeostasis [mutant phenotype: PMID 30639734]
8. activity of Lipa [mutant phenotype: PMID 30639734]
   is causally upstream of or within lipid homeostasis [mutant phenotype: PMID 30639734]

Gene products: Lipa